MNXR177015: RXN-7838.c

Reaction: Cis-2-enoyl-CoAs + H2O = D-3-HYDROXYACYL-COA
Not balanced or not checked.
Compounds:
- Cis-2-enoyl-CoAs (MNXM499487; seedM:cpd26725), C25H35N7O17P3S*, charge -4, SMILES [*]C/C=C\C(=O)SCCNC(=O)CCNC(=O)[C@H](O)C(C)(C)COP(=O)([O-])OP(=O)([O-])OC[C@H]1O[C@@H](N2C=NC3=C(N)N=CN=C32)[C@H](O)[C@@H]1OP(=O)([O-])[O-]
- H2O (WATER; mnx:WATER), H2O, charge 0, SMILES [H]O[H]
- D-3-HYDROXYACYL-COA (MNXM507454; seedM:cpd26802), C25H37N7O18P3S*, charge -4, SMILES [*]C[C@@H](O)CC(=O)SCCNC(=O)CCNC(=O)[C@H](O)C(C)(C)COP(=O)([O-])OP(=O)([O-])OC[C@H]1O[C@@H](N2C=NC3=C(N)N=CN=C32)[C@H](O)[C@@H]1OP(=O)([O-])[O-]
EC numbers: 4.2.1.17 (enoyl-CoA hydratase)

The same reaction in each source database:
- ModelSEED rxn24473 (RXN-7838.c): D-3-HYDROXYACYL-COA = H2O + Cis-2-enoyl-CoAs
- ModelSEED rxn24474 (RXN-7838.x): D-3-HYDROXYACYL-COA = H2O + Cis-2-enoyl-CoAs
- ModelSEED rxn28371 (RXN-7838.m): H2O + Cis-2-enoyl-CoAs = D-3-HYDROXYACYL-COA
- ModelSEED rxn37791 (RXN-7838.r): D-3-HYDROXYACYL-COA = H2O + Cis-2-enoyl-CoAs
